MNXR156704: Exchange of AsnAsnArg

Reaction: Asparaginyl-Asparaginyl-Arginine (MNXM744638) [side 1] = Asparaginyl-Asparaginyl-Arginine (MNXM744638) [side 2]
Mass and charge balanced. Transport between compartments.
Compounds:
- Asparaginyl-Asparaginyl-Arginine (MNXM744638; biggM:asnasnarg), C14H27N8O6, charge 1, SMILES NC(=[NH2+])NCCC[C@@H](NC(=O)[C@H](CC(N)=O)NC(=O)[C@H](N)CC(N)=O)C(=O)O

The same reaction in each source database:
- BiGG EX_asnasnarg_e (Exchange of AsnAsnArg): Asparaginyl-Asparaginyl-Arginine [model boundary] = Asparaginyl-Asparaginyl-Arginine [extracellular]
